S-adenosyl-L-methionine biosynthesis in Mycobacterium bovis (strain BCG / Tokyo 172 / ATCC 35737 / TMC 1019)

Class: Amino-acid biosynthesis

Sub-pathway: S-adenosyl-L-methionine from L-methionine
Step 1 of 1: S-adenosylmethionine synthase, gene metK (JTY_1428), UniProt C1AN37, EC 2.5.1.6
  L-methionine + ATP + H2O = S-adenosyl-L-methionine + phosphate + diphosphate [RHEA:21080]
  Cofactors: Mg(2+), K(+)
  Location: Cytoplasm
  Evidence for the pathway: by sequence model
